SynGO synapse annotation of Dvl1
Organism: Mus musculus
Type: Gene Ontology causal activity model
Rationale: Fig.2: "Wnt7a acts through Dvl1 to regulate spine morphogenesis" - "To determine the downstream requirements for Wnt7a signaling in spines, the localization of Dvl1 was examined. Endogenous Dvl1 is present in the postsynaptic density (PSD) fraction (Fig. 2E) and at dendritic spines (Fig. 2F), suggesting that Wnt7a could regulate spine development by signaling directly via Dvl1 within dendritic spines.". Experimental description: - "Hippocampal slices were prepared as described (1) from postnatal day (P)8 wild-type or Wnt7a; Dvl1 mutant mice" - "Primary hippocampal cultures were prepared from embryonic day 18 Sprague-Dawley rat e..." - "Synaptosomal Preparation. Synaptosomes were prepared as described (4). All steps were performed at 4 °C. Adult mouse brains were homogenized in buffer A..."

Annotated activities:
1. activity of Dvl1 [cell fractionation, cell-based assay, confocal microscopy, immunodetection assay, qualitative western immunoblotting: PMID 21670302]
   occurs in: postsynaptic density (part of glutamatergic synapse (part of hippocampal formation)) [PMID 21670302]

Gene products: Dvl1